Caption: Putative AMGs identified in groundwater Patescibacteriota phages involved in O-Antigen nucleotide sugar biosynthesis. The phage-encoded AMGs are highlighted in red within these pathways, with Arabic numerals in parentheses indicating their respective quantities. GCL, glycosyl-carrier lipid
Paper: Metagenomics reveals potential interactions between Patescibacteriota and their phages in groundwater ecosystems. Bingxin Hu, et al. mSystems. 2026 Feb;11(2). PMC12911398, F4
Pathway figure: Putative AMGs identified in groundwater Patescibacteriota phages involved in O-Antigen nucleotide sugar biosynthesis
